ADM (Homo sapiens): relations recorded in Comparative Toxicogenomics Database
This database curates links between chemicals and genes. Its gene-to-gene pairs are inferred by rule, often only because both genes are linked to the same chemical, so the cited papers may not show a direct effect.

ADM controls production of nitrates [PMID 15370692].
ADM has its expression controlled by ESR2 [PMID 20404318]; NOG [PMID 27188386].
ADM has its state changed by AQP7 [PMID 11972053, 32406909]; AQP9 [PMID 11972053, 19341753, 32406909]; AS3MT [PMID 28537708, 32406909]; CTSL [PMID 23968587, 32406909]; GSTO1 [PMID 16930657, 32406909]; PNP [PMID 12928150, 19248796, 32406909]; SLCO1B1 [PMID 16479312, 32406909].
ADM is affected by (-)-epigallocatechin 3-gallate [PMID 22178239]; 1-chloro-2,4-dinitrobenzene [PMID 25236440]; 1-fluoro-2,4-dinitrobenzene [PMID 23999411]; 17beta-estradiol [PMID 15598610, 17121429, 20404318, 22217510, 22574217, 32145629]; 2,3,7,8-tetrachlorodibenzodioxine [PMID 20106945, 21632981, 26238291, 33387578]; 2,3-dimethoxynaphthalene-1,4-dione [PMID 17547211]; 2-hydroxyethyl methacrylate [PMID 30497689]; 2-methylcholine [PMID 21179406]; 2-palmitoylglycerol [PMID 37199045]; 4-(ethoxymethylene)-2-phenyloxazol-5-one [PMID 23999411]; 5-aza-2'-deoxycytidine [PMID 23300844]; Arsenic [PMID 21291286]; Arsenic Trioxide [PMID 19128835, 20471514]; Butylparaben [PMID 17121429]; Ca ++ [PMID 20682585]; Copper [PMID 20971185, 24690739]; Lactic Acid [PMID 30851411]; Licochalcone B [PMID 33647349]; Manganese [PMID 17175027]; Mercury [PMID 17547211]; N(alpha)-methyl-L-tryptophan [PMID 31054353]; Resveratrol [PMID 22178239]; Rosiglitazone [PMID 20847119]; Silver [PMID 26014281, 28959546]; Zinc deficiency [PMID 18593933].
ADM is affected by acrolein [PMID 32699268]; aflatoxin B1 [PMID 20106945]; all-trans-retinoic acid [PMID 16054129, 21934132, 22262565, 23724009, 33167477]; alpha-pinene [PMID 32699268]; antimony(0) [PMID 17547211]; antimycin A [PMID 33512557]; arsenite(3-) [PMID 32406909]; azathioprine [PMID 22623647]; benzo[a]pyrene [PMID 19770486, 20064835, 20106945, 21569818, 21632981, 21715664 and 5 more]; beta-naphthoflavone [PMID 19737606]; bortezomib [PMID 20471514]; bucladesine [PMID 19253104]; cadmium atom [PMID 21172416]; cannabidiol [PMID 27918106]; carbamazepine [PMID 25979313]; chloropicrin [PMID 26352163]; chromium atom [PMID 17547211]; cinnamaldehyde [PMID 19524605]; cisplatin [PMID 23300844, 33545341]; cobalt dichloride [PMID 10666155, 11754965, 19376846, 22178239, 22202117, 22941251 and 1 more]; copper(II) sulfate [PMID 19549813]; crocidolite asbestos [PMID 18687144, 29279043]; cycloheximide [PMID 11032871]; cyclosporin A [PMID 19770486, 20106945, 27989131]; deguelin [PMID 22745725].
ADM is affected by desferrioxamine B [PMID 11754965]; dexamethasone [PMID 19853017, 22733784, 25047013]; diethyl maleate [PMID 33545341]; dioxygen [PMID 10666155, 11032871, 11754965, 17175027, 17968679, 20042640 and 5 more]; diphenylcyclopropenone [PMID 25236440]; dipotassium bis[mu-tartrato(4-)]diantimonate(2-) trihydrate [PMID 17547211]; diquat [PMID 21172416, 36851058]; disulfiram [PMID 24690739]; dorsomorphin [PMID 27188386]; doxorubicin [PMID 29803840]; ethanol [PMID 23378141]; folic acid [PMID 23378141]; formaldehyde [PMID 20655997]; hydrogen peroxide [PMID 18687144, 20044591]; ionomycin [PMID 11470465, 20682585]; leflunomide [PMID 28988120]; lipopolysaccharide [PMID 20682585]; malathion [PMID 37047231]; manganese(II) chloride [PMID 17175027]; mercury dibromide [PMID 27188386]; methotrexate [PMID 17400583]; methylisothiazolinone [PMID 31629900]; methylmercury chloride [PMID 23179753, 27188386, 28001369]; naphthoquinone [PMID 23811387]; nickel dichloride [PMID 17312168, 17547211, 21455298].
ADM is affected by nickel sulfate [PMID 18651567, 22714537]; norethisterone acetate [PMID 22217510]; ozone [PMID 16716893, 27206323, 32699268]; paracetamol [PMID 11264010, 18544908, 21420995, 29067470, 33387578]; paraquat [PMID 32680482, 34097952]; phenobarbital [PMID 19159669]; phenylmercury acetate [PMID 26272509, 27188386]; pioglitazone [PMID 20847119]; piroxicam [PMID 21858171]; polyphenol [PMID 22279137]; potassium chromate [PMID 22714537]; potassium dichromate [PMID 17547211]; prostaglandin E2 [PMID 19253104]; quercetin [PMID 21632981]; quinolin-8-ol [PMID 21632981]; staurosporine [PMID 19253104]; sulforaphane [PMID 26833863]; sulindac sulfide [PMID 16184548]; sunitinib [PMID 31533062]; tebufenpyrad [PMID 33512557]; tert-butyl hydroperoxide [PMID 14729362, 15003993, 15336504, 20847119, 29432895]; thapsigargin [PMID 20682585, 22378314]; thimerosal [PMID 27188386]; toluene [PMID 26717081]; trichostatin A [PMID 24935251].
ADM is affected by triclosan [PMID 30510588]; troglitazone [PMID 20847119]; tunicamycin [PMID 33545341]; urethane [PMID 28818685]; valproic acid [PMID 23179753, 23527032, 24935251, 25979313, 26072468, 28001369 and 1 more]; vandetanib [PMID 16052530]; volatile organic compound [PMID 32699268]; vorinostat [PMID 27188386]; zinc dichloride [PMID 22202117]; zinc sulfate [PMID 16330358].
ADM is in a complex with G3BP1.